emodin biosynthesis

Organisms with evidence: not recorded in this copy
Source: MetaCyc
The source copy stores no step order; order and directions below are inferred from shared metabolites.

Reaction steps:
1. an [acp] domain within a polyketide synthase + 8 malonyl-CoA + 8 H+ => [pks]-atrochrysone thioester + 8 coenzyme A + 8 CO2 + 2 H2O (EC 2.3.1.-; RXN-21593)
   enzyme: atrochrysone carboxylate synthase, gene not recorded
   follows step 2
2. [pks]-atrochrysone thioester + H2O => atrochrysone carboxylate + an [acp] domain within a polyketide synthase + H+ (RXN-21592)
   enzyme: [pks]-atrochrysone thioesterase, gene not recorded
3. atrochrysone carboxylate + H+ => atrochrysone + CO2 (EC 4.1.1.-; RXN-21591)
   no enzyme is linked to this step in the database
4. atrochrysone => emodin anthrone + H2O + H+ (RXN-21590)
   no enzyme is linked to this step in the database
5. emodin anthrone + oxygen => emodin + H2O (EC 1.13.12.-; RXN-21589)
   enzyme: anthrone oxygenase, gene not recorded

Identifier: PWY-8166
Pathway class: Polyketide Biosynthesis
Expected taxonomic range: Viridiplantae; Fungi
